Pathway figure: Gut microbiota and energy balance
Paper: The Metabolic Role of Gut Microbiota in the Development of Nonalcoholic Fatty Liver Disease and Cardiovascular Disease. Marco Sanduzzi Zamparelli, et al. Int J Mol Sci. 2016 Aug;17(8):1225. PMC5000623, F1
Possible Homo sapiens genes, matched automatically to the figure's text: PYY, GPBAR1, KRIT1, CD36, GOLGA6A

Caption: Gut microbiota and energy balance. The gut microbes can benefit the host by extracting energies from otherwise non-digestible carbohydrates and plant polysaccharides via enzymes not encoded by humans. Short-chain fatty acids (SCFAs) modulate intestinal gluconeogenesis via the gut-brain neuronal circuit, involving GPR41 (free fatty acid receptor, FFAR3) and through the cyclic adenosine monophosphate (cAMP)-dependent pathway. Butyrate is able to regulate the appetite in the central nervous system by stimulating the liberation of peptide YY (PYY) and the satietogenic hormone glucagon-like peptide 1 (GLP-1) from enteroendocrine L-cells. PYY decreases the intestinal transit rate and increases the harvest of energy from the diet, while GLP-1 improves adipocyte insulin sensitivity and remarkably reduces fat storage in adipose tissue. Gut microbes can also control the metabolic activity of the host by affecting the composition and the abundance of certain bile acid species. In the ileum microbes deconjugate cholic and chenodeoxycholic acids, which escape intestinal uptake, and are converted into secondary bile acids. Bile acids can also act as signaling molecules by binding cellular receptors such as the bile-acid-synthesis controlling nuclear receptor farnesoid X receptor (FXR), G-protein-coupled receptors (GPCR), and TGR5. While primary bile acids can impair glucose metabolism by binding FXR, secondary bile acids, by binding TGR5, improve glucose homeostasis and increase energy expenditure in skeletal muscle.
